# GRB2-SOS1 complex

Organism: Homo sapiens
Source: CORUM
Cell line: COS cells
Purification: pull down
Reference: PMID 11777939

The authors describe the formation of either a Sos-1-Grb2 (S/G) or a Sos-1-E3b1-Eps8 (S/E/E8) complex, endowed with Ras- and Rac-specific GEF activities, respectively. Sos-1-Grb2 complex is disrupted upon RTKs (receptor tyrosine kinases) activation, whereas the S/E/E8 complex is not.

Subunits (2):
- GRB2 (growth factor receptor bound protein 2): Growth factor receptor-bound protein 2
- SOS1 (SOS Ras/Rac guanine nucleotide exchange factor 1): Son of sevenless homolog 1

Functions: immune response; cell surface receptor protein tyrosine kinase signaling pathway; small GTPase-mediated signal transduction
